# putative lysine transport system ATP-binding protein
KEGG ortholog K17076
Symbol: lysY

[Pathways]
- ABC transporters (map02010)

[Functional classification]
- KEGG Orthology (KO) > Brite Hierarchies > Protein families: signaling and cellular processes > Transporters
- Transporters > ABC transporters, prokaryotic type > Phosphate and amino acid transporters > Putative lysine transporter

[Cross-references]
- COG: COG1126
- TC: 3.A.1.3.20

[References]
- Rodionov DA et al. Regulation of lysine biosynthesis and transport genes in bacteria: yet another RNA riboswitch? Nucleic Acids Res 31:6748-57 (2003) doi:10.1093/nar/gkg900
